Organism: Homo sapiens
Source: miRTarBase
Content: experimentally tested microRNA to target interactions; genes are those of the organism named

Weak evidence from HITS-CLIP, PMID 23313552 (6):
ADH5, AMD1, EDEM3, MRNIP, PRSS22, TGFBR1

Weak evidence from HITS-CLIP, PMID 23706177 (9):
CPA4, DNAH9, INTS7, MTX3, RAB19, SLC11A2, ZFAND4, ZNF578, ZNF584

Weak evidence from HITS-CLIP, PMID 23824327 (1):
- CSRNP3 (cysteine and serine rich nuclear protein 3)

Weak evidence from HITS-CLIP, PMID 27418678 (1):
- ACTC1 (actin alpha cardiac muscle 1)

Weak evidence from PAR-CLIP, PMID 20371350 (10):
- DFFA (DNA fragmentation factor subunit alpha)
- E2F6 (E2F transcription factor 6)
- EXOC8 (exocyst complex component 8)
- GNG5 (G protein subunit gamma 5)
- KRT33B (keratin 33B)
- LIN28B (lin-28 RNA binding posttranscriptional regulator B)
- MAP3K21 (mitogen-activated protein kinase kinase kinase 21)
- SLC35G1 (solute carrier family 35 member G1)
- TRIM71 (tripartite motif containing 71)
- ZSWIM1 (zinc finger SWIM-type containing 1)

Weak evidence from PAR-CLIP, PMID 21572407 (30):
FAM135A COLEC12 HAND1 FAM222B RIMOC1 C19orf47 ASPNAT YIPF6 FGF2 MBD4 CDKN1A ACVR2B PGRMC1 USP38 IGF2BP1 ZNF850 CSDE1 SLC35E2B MED10 KCNJ2 UBXN2B CBX5 RAD18 TXLNG PEX11B
CCNT2 NXPE3 HSPA4L RBM12B MAPK1

Weak evidence from PAR-CLIP, PMID 22012620 (1):
- RPRD2 (regulation of nuclear pre-mRNA domain containing 2)

Weak evidence from PAR-CLIP, PMID 22100165 (3):
ARMH4 SH3GLB1 ZNF562

Weak evidence from PAR-CLIP, PMID 22291592 (3):
CISD1, BEST3, TBC1D19

Weak evidence from PAR-CLIP, PMID 23446348 (16):
- AK4 (adenylate kinase 4)
- ARID3B (AT-rich interaction domain 3B)
- CD59 (CD59 molecule (CD59 blood group))
- COIL (coilin)
- E2F7 (E2F transcription factor 7)
- ESPL1 (extra spindle pole bodies like 1, separase)
- FBXW2 (F-box and WD repeat domain containing 2)
- FERRY3 (FERRY endosomal RAB5 effector complex subunit 3)
- FIGN (fidgetin, microtubule severing factor)
- FXR1 (FMR1 autosomal homolog 1)
- HOXA5 (homeobox A5)
- NCKIPSD (NCK interacting protein with SH3 domain)
- PHEX (phosphate regulating endopeptidase X-linked)
- RTN4RL1 (reticulon 4 receptor like 1)
- YOD1 (YOD1 deubiquitinase)
- ZBTB6 (zinc finger and BTB domain containing 6)

Weak evidence from PAR-CLIP, PMID 23592263 (69):
- MAP3K2 (mitogen-activated protein kinase kinase kinase 2)
- C1RL (complement C1r subcomponent like)
- AHCYL2 (adenosylhomocysteinase like 2)
- ABT1 (activator of basal transcription 1)
- ZNF28 (zinc finger protein 28)
- ATG12 (autophagy related 12)
- FEM1A (fem-1 homolog A)
- ZNF8 (zinc finger protein 8)
- NOA1 (nitric oxide associated 1)
- MDM4 (MDM4 regulator of p53)
- PLXND1 (plexin D1)
- SLC20A1 (solute carrier family 20 member 1)
- EFHD2 (EF-hand domain family member D2)
- QDPR (quinoid dihydropteridine reductase)
- RABL2B (RAB, member of RAS oncogene family like 2B)
- RABL2A (RAB, member of RAS oncogene family like 2A)
- ZNF587 (zinc finger protein 587)
- EIF4G2 (eukaryotic translation initiation factor 4 gamma 2)
- YAE1 (YAE1 maturation factor of ABCE1)
- BRPF1 (bromodomain and PHD finger containing 1)
- SYNJ2BP (synaptojanin 2 binding protein)
- COPS7B (COP9 signalosome subunit 7B)
- EDN1 (endothelin 1)
- IGF1R (insulin like growth factor 1 receptor)
- TNFSF9 (TNF superfamily member 9)
- UCK2 (uridine-cytidine kinase 2)
- KLHDC8B (kelch domain containing 8B)
- RAB40C (RAB40C, member RAS oncogene family)
- HERPUD1 (homocysteine inducible ER protein with ubiquitin like domain 1)
- KCTD21 (potassium channel tetramerization domain containing 21)
- HIC2 (HIC ZBTB transcriptional repressor 2)
- BCL7B (BAF chromatin remodeling complex subunit BCL7B)
- AHR (aryl hydrocarbon receptor)
- CRY2 (cryptochrome circadian regulator 2)
- ACOT9 (acyl-CoA thioesterase 9)
- TUBB2A (tubulin beta 2A class IIa)
- MEIS3P1 (Meis homeobox 3 pseudogene 1)
- LRRC20 (leucine rich repeat containing 20)
- CTNND1 (catenin delta 1)
- MTUS1 (microtubule associated scaffold protein 1)
- OPA3 (outer mitochondrial membrane lipid metabolism regulator OPA3)
- RPS24 (ribosomal protein S24)
- RRM1 (ribonucleotide reductase catalytic subunit M1)
- MAP2K7 (mitogen-activated protein kinase kinase 7)
- COL8A1 (collagen type VIII alpha 1 chain)
- MAMLD1 (mastermind like domain containing 1)
- LIMD2 (LIM domain containing 2)
- TMED5 (transmembrane p24 trafficking protein 5)
- ICOSLG (inducible T cell costimulator ligand)
- KREMEN1 (kringle containing transmembrane protein 1)
- MANBAL (mannosidase beta like)
- ZBTB5 (zinc finger and BTB domain containing 5)
- RHD (Rh blood group D antigen)
- IFNLR1 (interferon lambda receptor 1)
- OTULINL (OTU deubiquitinase with linear linkage specificity like)
- SACK1G (scaffolding CK1 anchoring protein G)
- PCGF3 (polycomb group ring finger 3)
- MAPKBP1 (mitogen-activated protein kinase binding protein 1)
- BZW1 (basic leucine zipper and W2 domains 1)
- DYNLL1 (dynein light chain LC8-type 1)
- PLAGL2 (PLAG1 like zinc finger 2)
- PDP2 (pyruvate dehydrogenase phosphatase catalytic subunit 2)
- PGM2L1 (phosphoglucomutase 2 like 1)
- SEC62 (SEC62 preprotein translocation factor)
- DISC1 (DISC1 scaffold protein)
- THEM6 (thioesterase superfamily member 6)
- NOM1 (nucleolar protein with MIF4G domain 1)
- MRPS23 (mitochondrial ribosomal protein S23)
- GABPB1 (GA binding protein transcription factor subunit beta 1)

Weak evidence from PAR-CLIP, PMID 24398324 (19):
SDR42E1 SLC5A6 CEP135 NSD1 H2BC5 PDE12 CLDN12 NHLRC3 KPNA5 NCOA3 STRN SMARCAD1 RAB11FIP4 GATA6 RNFT1 SPTSSA SLC10A7 MFSD8 NPHP3

Weak evidence from PAR-CLIP, PMID 26701625 (12):
POLL GATM NR6A1 ZBTB37 DYRK3 MYO18A PLD3 SOCS7 CRX ALDH4A1 RBM18 GPAT4

Weak evidence from PAR-CLIP, PMID 27292025 (6):
PDGFB, SPRYD4, STX3, PPP1R15B, AQP6, ZRANB2

microRNA: hsa-miR-6831-5p
